A compound

[Properties]
* Formula: C27H42O4
* Exact mass: 430.3083
* Mol weight: 430.62

[Reactions]
* 14alpha-Hydroxy-5beta-cholest-7-ene-3,6-dione <=> this compound (R08136, EC 1.14.-.-)
* this compound + Oxygen + 2 Reduced adrenal ferredoxin + 2 H+ <=> 3-Dehydro-2-deoxyecdysone + 2 Oxidized adrenal ferredoxin + H2O (R08138, EC 1.14.15.44, 1.14.-.-)

[Pathways]
* Insect hormone biosynthesis (map00981)

Name of this compound: 2,22-Dideoxy-3-dehydroecdysone
KEGG compound C16498
Also called: 3-Dehydro-2,22-dideoxyecdysone

[Cross-references]
* PubChem: 47205794
* NIKKAJI: J2.802.768K
